Glycan: (Gal)1 (GlcNAc)5 (LFuc)2 (Man)3 (Asn)1
KEGG glycan G04307

Properties
- Mass: 1956.8 (Asn)
- Composition: (Gal)1 (GlcNAc)5 (LFuc)2 (Man)3 (Asn)1

Cross-references
- CCSD
- GlyTouCan: G86928UZ
- JCGGDB: JCGG-STR026801
